# HMP-PP phosphatase (cof, b0446, UniProt P46891)

Organism: Escherichia coli K-12 MG1655
EC: 3.6.1.-
Location: Cytoplasmic
General function: Involved in catalytic activity
Specific function: Catalyzes the hydrolysis of 4-amino-2-methyl-5- hydroxymethylpyrimidine pyrophosphate (HMP-PP) to 4-amino-2- methyl-5-hydroxymethylpyrimidine phosphate (HMP-P). Can also hydrolyze other substrates such as MeO-HMP-PP and CF(3)-HMP-PP

## Reactions
Pyridoxal 5'-phosphate => 4-amino-2-methyl-5-diphosphomethylpyrimidine + 2-Methyl-4-amino-5-hydroxymethylpyrimidine diphosphate

## Metabolites
2-Methyl-4-amino-5-hydroxymethylpyrimidine diphosphate; 4-Amino-2-methyl-5-phosphomethylpyrimidine; Hydrogen ion; Phosphate; Pyridoxal; Pyridoxal 5'-phosphate; Water

## Gene Ontology
Function: catalytic activity; hydrolase activity
Process: metabolic process

## References
PMID 9278503, PMID 16738553, PMID 15292217